L-histidine biosynthesis in Escherichia coli (strain 55989 / EAEC)

Class: Amino-acid biosynthesis

Sub-pathway: L-histidine from 5-phospho-alpha-D-ribose 1-diphosphate
Step 1 of 9: ATP phosphoribosyltransferase, gene hisG (EC55989_2278), UniProt B7L9P6, EC 2.4.2.17
  1-(5-phospho-beta-D-ribosyl)-ATP + diphosphate = 5-phospho-alpha-D-ribose 1-diphosphate + ATP [RHEA:18473]
  Cofactors: Mg(2+)
  Regulation: Feedback inhibited by histidine.
  Location: Cytoplasm
  Function: Catalyzes the condensation of ATP and 5-phosphoribose 1-diphosphate to form N'-(5'-phosphoribosyl)-ATP (PR-ATP). Has a crucial role in the pathway because the rate of histidine biosynthesis seems to be controlled primarily by regulation of HisG enzymatic activity.
  Evidence for the pathway: by sequence model
Step 4 of 9: 1-(5-phosphoribosyl)-5-[(5-phosphoribosylamino)methylideneamino] imidazole-4-carboxamide isomerase, gene hisA (EC55989_2283), UniProt B7L9Q1, EC 5.3.1.16
  1-(5-phospho-beta-D-ribosyl)-5-[(5-phospho-beta-D-ribosylamino)methylideneamino]imidazole-4-carboxamide = 5-[(5-phospho-1-deoxy-D-ribulos-1-ylimino)methylamino]-1-(5-phospho-beta-D-ribosyl)imidazole-4-carboxamide [RHEA:15469]
  Location: Cytoplasm
  Evidence for the pathway: by sequence model
Step 5 of 9: Imidazole glycerol phosphate synthase subunit HisF, gene hisF (EC55989_2284), UniProt B7L9Q2, EC 4.3.2.10
  5-[(5-phospho-1-deoxy-D-ribulos-1-ylimino)methylamino]-1-(5-phospho-beta-D-ribosyl)imidazole-4-carboxamide + L-glutamine = D-erythro-1-(imidazol-4-yl)glycerol 3-phosphate + 5-amino-1-(5-phospho-beta-D-ribosyl)imidazole-4-carboxamide + L-glutamate + H(+) [RHEA:24793]
  Location: Cytoplasm
  Function: IGPS catalyzes the conversion of PRFAR and glutamine to IGP, AICAR and glutamate. The HisF subunit catalyzes the cyclization activity that produces IGP and AICAR from PRFAR using the ammonia provided by the HisH subunit.
  Evidence for the pathway: by sequence model
Step 7 of 9: Histidinol-phosphate aminotransferase, gene hisC (EC55989_2280), UniProt B7L9P8, EC 2.6.1.9
  L-histidinol phosphate + 2-oxoglutarate = 3-(imidazol-4-yl)-2-oxopropyl phosphate + L-glutamate [RHEA:23744]
  Cofactors: pyridoxal 5'-phosphate
  Evidence for the pathway: by sequence model
